Caption: Key airway signaling pathways induced by respiratory viruses. TLR3 is expressed in intracellular endosomes and recognizes viral ssRNAs, such as those of rhinovirus, RSV, and influenza virus. TLR3 activates IRF-3 via the Toll/IL-1 receptor domain-containing adaptor (TRIF), resulting in IFN-β and IFN-λ1 production. TLR3 also activates IRF-7 and NF-κB through MyD88 activation. Activation of NF-κB and IRF-7 leads to the production of proinflammatory cytokines and the production of IFN-α, -λ1, and -λ2/3, respectively. Other endosomal TLRs (TLR7/8 and TLR9) detect ssRNAs and dsRNAs, such as those of influenza virus and adenovirus. Both TLR7/8 and TLR9 signal through a MyD88-dependent pathway, leading to the activation of NF-κB and IRF-7. TLR4 is expressed on the cell surface and responds to the RSV fusion protein. TLR4 signals through MyD88 to activate NF-κB and through TRIF to activate IRF-7. The two RNA helicases RIG-I and MDA5 detect viral replication products in the cytosol to activate IRF-3 via the adaptor protein IPS-1/MAVS/VISA/Cardif.
Paper: The Airway Epithelium: Soldier in the Fight against Respiratory Viruses. Marjolaine Vareille, et al. Clin Microbiol Rev. 2011 Jan;24(1):210-229. PMC3021210, F2
Pathway figure: Key airway signaling pathways induced by respiratory viruses
